YEL067C (SGD:S000000793)
Organism: Saccharomyces cerevisiae S288C
Type: Gene Ontology causal activity model

Annotated activities:
- YEL067C has no recorded biological process [GO_REF:0000015]
- YEL067C has no recorded molecular function [GO_REF:0000015]
Other statements:
- YEL067C (located in mitochondrion) [PMID 16823961]